MNXR205247: reaction in the MetaNetX namespace

Reaction: 12-epi-leukotriene B4 = leukotriene A4 + H(+) + H2O
Mass and charge balanced.
Compounds:
- 12-epi-leukotriene B4 (MNXM1368586; chebi:72795), C20H32O4, charge 0, SMILES CCCCC/C=C\C[C@H](O)/C=C/C=C/C=C\[C@@H](O)CCCC(=O)O
- leukotriene A4 (MNXM1371766; chebi:57463), C20H29O3, charge -1, SMILES CCCCC/C=C\C/C=C\C=C\C=C\[C@@H]1O[C@H]1CCCC(=O)[O-]
- H(+) (MNXM1; mnx:PROTON), H, charge 1, SMILES [H+]
- H2O (WATER; mnx:WATER), H2O, charge 0, SMILES [H]O[H]

The same reaction in each source database:
- VMH HMR_1092: Water + leukotriene A4(1-) => 5S,12S-Dihydroxy-6Z,8E,10E,14Z-Eicosatetraenoic Acid
